(2E,6E,10E)-geranylgeranyl diphosphate = talarodiene + diphosphate
Rhea reaction RHEA:74547

Left side:
- (2E,6E,10E)-geranylgeranyl diphosphate [2-trans,6-trans,10-trans-geranylgeranyl diphosphate(3−)]: CHEBI:58756; formula C20H33O7P2, charge -3; SMILES CC(C)=CCC/C(C)=C/CC/C(C)=C/CC/C(C)=C/COP(=O)([O-])OP(=O)([O-])[O-]
Right side:
- talarodiene: CHEBI:193158; formula C20H32, charge 0; SMILES C/C1=C/CC2=CC(C)(C)CC[C@]2(C)C[C@H]2[C@@H](C)CC[C@@H]12
- diphosphate [diphosphate(3−)]: CHEBI:33019; formula HO7P2, charge -3; SMILES O=P([O-])([O-])OP(=O)([O-])O
Reaction SMILES (left to right): CC(C)=CCC/C(C)=C/CC/C(C)=C/CC/C(C)=C/COP(=O)([O-])OP(=O)([O-])[O-]>>[H][C@@]12CC[C@H](C)[C@]1([H])C[C@@]1(C)CCC(C)(C)C=C1C/C=C\2C.O=P([O-])([O-])OP(=O)([O-])O
Status: approved, chemically balanced.

Enzymes curated in Swiss-Prot (1 proteins, 1 organisms):
- Aspergillus flavipes: tndC, Bifunctional type I diterpene synthase tndC (A0A8K1AY78; physiological direction left-to-right; experimental; PMID:36126322)

Literature: PMID:36126322
